A drug

Properties:
- Formula: C19H16ClNO4
- Exact mass: 357.0768
- Mol weight: 357.79

Efficacy:
- Analgesic, Anti-inflammatory, Antipyretic, COX inhibitor

Diseases:
- Rheumatoid arthritis
- Ankylosing spondylitis
- Acute gouty arthritis

Targets:
- PTGS1 (COX1)
- PTGS2 (COX2)

Pathways of the targets:
- Arachidonic acid metabolism (hsa00590)

Class:
- Anti-inflammatory
- DG01504  Nonsteroidal anti-inflammatory drug (NSAID)
- DG01906  Anti-inflammatory drug, acetic acid derivatives
- DG01899  Anti-inflammatory drug, indoleacetic acid derivative

This drug is Indomethacin (USP).
KEGG drug D00141
Also called: Indometacin (JP18/INN); Aconip (TN); Indocin (TN)

Products:
- INDOCIN (Zyla Life Sciences US), INDOMETHACIN (A-S Medication Solutions), INDOMETHACIN (A-S Medication Solutions), INDOMETHACIN (A-S Medication Solutions), INDOMETHACIN (A-S Medication Solutions), INDOMETHACIN (A-S Medication Solutions), INDOMETHACIN (ANI Pharmaceuticals), INDOMETHACIN (Advanced Rx Pharmacy of Tennessee), INDOMETHACIN (American Health Packaging), INDOMETHACIN (Amneal Pharmaceuticals LLC), INDOMETHACIN (Amneal Pharmaceuticals NY LLC), INDOMETHACIN (Asclemed USA), INDOMETHACIN (Asclemed USA), INDOMETHACIN (AvPAK), INDOMETHACIN (Bryant Ranch Prepack), INDOMETHACIN (Bryant Ranch Prepack), INDOMETHACIN (Bryant Ranch Prepack), INDOMETHACIN (Bryant Ranch Prepack), INDOMETHACIN (Bryant Ranch Prepack), INDOMETHACIN (Bryant Ranch Prepack), INDOMETHACIN (Bryant Ranch Prepack), INDOMETHACIN (Bryant Ranch Prepack), INDOMETHACIN (Bryant Ranch Prepack), INDOMETHACIN (Bryant Ranch Prepack), INDOMETHACIN (Bryant Ranch Prepack), INDOMETHACIN (Bryant Ranch Prepack), INDOMETHACIN (Bryant Ranch Prepack), INDOMETHACIN (Bryant Ranch Prepack), INDOMETHACIN (Bryant Ranch Prepack), INDOMETHACIN (Camber Pharmaceuticals), INDOMETHACIN (Camber Pharmaceuticals), INDOMETHACIN (Camber Pharmaceuticals), INDOMETHACIN (Chartwell RX), INDOMETHACIN (Chartwell RX), INDOMETHACIN (DIRECT RX), INDOMETHACIN (Glenmark Pharmaceuticals), INDOMETHACIN (Glenmark Pharmaceuticals), INDOMETHACIN (Hikma Pharmaceuticals USA), INDOMETHACIN (KVK-Tech), INDOMETHACIN (NorthStar RxLLC), INDOMETHACIN (Northwind Health Company), INDOMETHACIN (NuCare Pharmaceuticals), INDOMETHACIN (NuCare Pharmaceuticals), INDOMETHACIN (NuCare Pharmaceuticals), INDOMETHACIN (PD-Rx Pharmaceuticals), INDOMETHACIN (PD-Rx Pharmaceuticals), INDOMETHACIN (PD-Rx Pharmaceuticals), INDOMETHACIN (PD-Rx Pharmaceuticals), INDOMETHACIN (PD-Rx Pharmaceuticals), INDOMETHACIN (PD-Rx Pharmaceuticals), INDOMETHACIN (Preferred Pharmaceuticals), INDOMETHACIN (Preferred Pharmaceuticals), INDOMETHACIN (Preferred Pharmaceuticals), INDOMETHACIN (Proficient Rx LP), INDOMETHACIN (Proficient Rx LP), INDOMETHACIN (Proficient Rx LP), INDOMETHACIN (Proficient Rx LP), INDOMETHACIN (Proficient Rx LP), INDOMETHACIN (REMEDYREPACK), INDOMETHACIN (REMEDYREPACK), INDOMETHACIN (REMEDYREPACK), INDOMETHACIN (RedPharm Drug), INDOMETHACIN (ST. MARY'S MEDICAL PARK PHARMACY), INDOMETHACIN (Sportpharm LLC), INDOMETHACIN (St. Mary's Medical Park Pharmacy), INDOMETHACIN (XLCare Pharmaceuticals), INDOMETHACIN (Zydus Lifesciences Limited), INDOMETHACIN (Zydus Pharmaceuticals USA), INDOMETHACIN (Zydus Pharmaceuticals USA)

Classification:
- Anatomical Therapeutic Chemical (ATC) classification > C CARDIOVASCULAR SYSTEM > C01 CARDIAC THERAPY > C01E OTHER CARDIAC PREPARATIONS > C01EB Other cardiac preparations > C01EB03 Indometacin
- Anatomical Therapeutic Chemical (ATC) classification > M MUSCULO-SKELETAL SYSTEM > M01 ANTIINFLAMMATORY AND ANTIRHEUMATIC PRODUCTS > M01A ANTIINFLAMMATORY AND ANTIRHEUMATIC PRODUCTS, NON-STEROIDS > M01AB Acetic acid derivatives and related substances > M01AB01 Indometacin
- Anatomical Therapeutic Chemical (ATC) classification > M MUSCULO-SKELETAL SYSTEM > M02 TOPICAL PRODUCTS FOR JOINT AND MUSCULAR PAIN > M02A TOPICAL PRODUCTS FOR JOINT AND MUSCULAR PAIN > M02AA Antiinflammatory preparations, non-steroids for topical use > M02AA23 Indometacin
- Anatomical Therapeutic Chemical (ATC) classification > S SENSORY ORGANS > S01 OPHTHALMOLOGICALS > S01B ANTIINFLAMMATORY AGENTS > S01BC Antiinflammatory agents, non-steroids > S01BC01 Indometacin
- USP drug classification > Analgesics > Nonsteroidal Anti-inflammatory Drugs > Indomethacin
- Therapeutic category of drugs in Japan > 1  Agents affecting nervous system and sensory organs > 11  Agents affecting central nervous system > 114  Antipyretics and analgesics, anti-inflammatory agents > 1145  Indomethacins
- Therapeutic category of drugs in Japan > 2  Agents affecting individual organs > 26  Epidermides > 264  Analgesics, anti-itchings, astringents, anti-inflammatory agents > 2649  Others
- Classification of Japanese OTC drugs > Agents for integumentary system > 57 Analgesic, antipruritic, astringent, and anti-inflammatory remedies (incl. gel patches)
- Risk category of Japanese OTC drugs > Second-class OTC drugs > Inorganic and organic chemicals > Indometacin
- Drug groups > Anti-inflammatory > DG01504  Nonsteroidal anti-inflammatory drug (NSAID) > DG01906  Anti-inflammatory drug, acetic acid derivatives > DG01899  Anti-inflammatory drug, indoleacetic acid derivative > DG00241  Indometacin
- Drug classes > Anti-inflammatory > DG01504  Nonsteroidal anti-inflammatory drug (NSAID)
- Target-based classification of drugs > Enzymes > Oxidoreductases (EC1) > Prostaglandin synthase > PTGS1 (COX1)
- Target-based classification of drugs > Enzymes > Oxidoreductases (EC1) > Prostaglandin synthase > PTGS2 (COX2)
- Drugs listed in the Japanese Pharmacopoeia > Chemicals
- Prodrugs [br08324.html]
- Rx-to-OTC switch list in Japan [br08314.html]

Comment:
- Indole acetic acid derivative
- Same as: C01926
- Therapeutic category: 1145 2649
- ATC code: C01EB03 M01AB01 M02AA23 S01BC01
- Chemical structure group: DG00241
- Product (DG00241): D00141<JP/US> D01565<JP> D02110<JP>

Cross-references:
- CAS: 53-86-1
- PubChem: 7847209
- ChEBI: 49662
- PDB-CCD: IMN[PDBj]
- LigandBox: D00141
- NIKKAJI: J1.368D
